Complex: Cyclin B2-CDK1 complex
Organism: Mus musculus
Complex Portal accession: CPX-2070
Also called: Cyclin B2-CDC2 complex; Maturation promoting factor; MPF
Assembly: Heterodimer

Required for G2 to M phase transition of the mitotic cell cycle. Complex formation enables substrate binding to the kinase, leads to a rearrangement of the catalytic site and exposes Thr-161 of CDK1 for phosphorylation and subsequent activation.

Gene Ontology: cyclin B2-CDK1 complex (GO:0097126); G2/M transition of mitotic cell cycle (GO:0000086)

Components:
- Cdk1 (Cyclin-dependent kinase 1, UniProt P11440), 1 copy
- Ccnb2 (G2/mitotic-specific cyclin-B2, UniProt P30276), 1 copy

EC: 2.7.11.22, 2.7.11.23
Evidence: biological system reconstruction evidence based on inference from background scientific knowledge used in manual assertion (ECO:0005547)